RGM domain family member B
KEGG ortholog K06847
Symbol: RGMB

## Pathways
* TGF-beta signaling pathway (map04350)

## Genes in model organisms
* Homo sapiens (human): RGMB
* Mus musculus (house mouse): Rgmb
* Rattus norvegicus (rat): Rgmb
* Danio rerio (zebrafish): rgmb

## References
* Niederkofler V et al. Repulsive guidance molecule (RGM) gene function is required for neural tube closure but not retinal topography in the mouse visual system. J Neurosci 24:808-18 (2004) doi:10.1523/JNEUROSCI.4610-03.2004
